KRT17: innate immunity interactions
Curated in InnateDB. Organism: Homo sapiens.

- KRT17 interacts with CCDC85B (physical association). pull down, T cell, embryonic kidney cell line, PMID 16189514; affinity chromatography technology, PMID 16189514